Reaction: 2-methylpropanoyl-CoA (MNXM1104531) + ACP (MNXM740696) = isobutyryl-ACP (MNXM11912) + CoA (MNXM727276)
Not balanced or not checked.
Compounds:
- 2-methylpropanoyl-CoA (MNXM1104531; chebi:57338), C25H38N7O17P3S, charge -4, SMILES CC(C)C(=O)SCCNC(=O)CCNC(=O)[C@H](O)C(C)(C)COP(=O)([O-])OP(=O)([O-])OC[C@H]1O[C@@H](N2C=NC3=C2N=CN=C3N)[C@H](O)[C@@H]1OP(=O)([O-])[O-]
- ACP (MNXM740696; seedM:cpd11493)
- isobutyryl-ACP (MNXM11912; seedM:cpd11545)
- CoA (MNXM727276; chebi:57287), C21H32N7O16P3S, charge -4, SMILES CC(C)(COP(=O)([O-])OP(=O)([O-])OC[C@H]1O[C@@H](N2C=NC3=C2N=CN=C3N)[C@H](O)[C@@H]1OP(=O)([O-])[O-])[C@@H](O)C(=O)NCCC(=O)NCCS

The same reaction in each source database:
- ModelSEED: Isobutyryl-CoA + ACP = CoA + H+ + isobutyryl-ACP

Names: 2-methylpropionyl-CoA:[acyl-carrier-protein] transferase; rbs_355
EC numbers: 2.3.1.0
Source identifiers: ModelSEED rxn05408
MetaNetX MNXR134905
